Pathway figure: Pathways involved in the synthesis of fermentation products, precursor metabolites, ATP, and reducing equivalents during the fermentative utilization of glucose by E
Paper: Metabolic Analysis of Wild-type Escherichia coli and a Pyruvate Dehydrogenase Complex (PDHC)-deficient Derivative Reveals the Role of PDHC in the Fermentative Metabolism of Glucose. Abhishek Murarka, et al. J Biol Chem. 2010 Oct 8;285(41):31548-31558. PMC2951229, F1

Caption: Pathways involved in the synthesis of fermentation products, precursor metabolites, ATP, and reducing equivalents during the fermentative utilization of glucose by E. coli. Enzyme(s) catalyzing shown reaction(s) are as follows. Glucose transport and phosphorylation: (1), phosphoenolpyruvate-dependent phosphotransferase system (PTS); EMP: (2), phosphoglucose isomerase; (3), 6-phosphofructokinase; (4), fructose bisphosphate aldolase; (5), triose-phosphate isomerase; (6), glyceraldehyde-3-phosphate dehydrogenase; (7), phosphoglycerate kinase; (8), phosphoglycerate mutases and enolase; (9), pyruvate kinase. Ox-PPP: (10), glucose-6-phosphate dehydrogenase; (11), 6-phosphogluconolactonase; and (12), 6-phosphogluconate dehydrogenase. Non-ox-PPP: (13), ribulose phosphate 3-epimerase; (14), ribose-5-phosphate isomerases; (15), transketolases; and (16), transaldolases. Oxidative and reductive branches of the TCA cycle: (17), citrate synthase and acomitases; (18), isocitrate dehydrogenase; (19), malate dehydrogenase and fumarases; and (20), fumarate reductase. Anaplerotic reaction: (21), phosphoenolpyruvate carboxylase. Pyruvate dissimilation: (22), pyruvate formate-lyase; (23), pyruvate dehydrogenase complex. Fermentation: (24), lactate dehydrogenase; (25), formate hydrogen-lyase; (26), phosphate acetyltransferase; (27), acetate kinase; (28), alcohol/acetaldehyde dehydrogenase. Transhydrogenases: (29), soluble and membrane-bound pyridine nucleotide transhydrogenases. Cell growth: (30), synthesis of cell mass from precursor metabolites (★), ATP, and reducing equivalents. Broken lines indicate multiple steps. The following abbreviation are used: ACK, acetate kinase; ADH, alcohol dehydrogenase; AKG, α-ketoglutarate; DHAP, dihydroxyacetone phosphate; E4P, erythrose 4-phosphate; FRU16P, fructose 1,6-bisphosphate; FRU6P, fructose 6-phosphate; FUM, fumarate; GALP, glyceraldehyde 3-phosphate; GLC6P, glucose 6-phosphate; ICIT, isocitrate; OAA, oxaloacetate; PEP, phosphoenolpyruvate; PGLU, 6-phospho-d-gluconate; PGLUL, d-glucono-δ-lactone-6-phosphate; POX, pyruvate oxidase; PP, pentose phosphate; PPP, pentose phosphate pathway; PTA, phosphate acetyltransferase; PYK, pyruvate kinase; PYR, pyruvate; RL5P, ribulose 5-phosphate; R5P, ribose 5-phosphate; S7P, sedoheptulose 7-phosphate; T3P, combined pool of GALP and DHAP; X5P, xylose 5-phosphate; 13PG, 1,3-diphosphate glycerate; 3PG, 3-phosphoglycerate.
